MNXR145368: L-amino acid (ser-phe)

Reaction: ATP (MNXM3) + L-serine (MNXM737787) + L-phenylalanine (MNXM741664) = ADP (MNXM40333) + Ser-Phe (MNXM726633) + phosphate (MNXM9)
Not balanced or not checked.
Compounds:
- ATP (MNXM3; chebi:30616), C10H12N5O13P3, charge -4, SMILES NC1=NC=NC2=C1N=CN2[C@@H]1O[C@H](COP(=O)([O-])OP(=O)([O-])OP(=O)([O-])[O-])[C@@H](O)[C@H]1O
- L-serine (MNXM737787; chebi:33384), C3H7NO3, charge 0, SMILES [NH3+][C@@H](CO)C(=O)[O-]
- L-phenylalanine (MNXM741664; chebi:58095), C9H11NO2, charge 0, SMILES [NH3+][C@@H](CC1=CC=CC=C1)C(=O)[O-]
- ADP (MNXM40333; chebi:456216), C10H12N5O10P2, charge -3, SMILES NC1=NC=NC2=C1N=CN2[C@@H]1O[C@H](COP(=O)([O-])OP(=O)([O-])[O-])[C@@H](O)[C@H]1O
- Ser-Phe (MNXM726633; seedM:cpd15629)
- phosphate (MNXM9; chebi:43474), HO4P, charge -2, SMILES [H]OP(=O)([O-])[O-]

The same reaction in each source database:
- ModelSEED rxn09915 (L-amino acid (ser-phe); LAAL26): ATP + L-Serine + L-Phenylalanine = ADP + Phosphate + H+ + Ser-Phe
